Chronic NMDAR antagonism during brain development leading to impaired learning and memory
Organism: Homo sapiens. WikiPathways WP5730.
Classified as: brain disease pathway; neuron; neural cell

Molecular Adverse Outcome Pathway for AOP 13, "Chronic binding of antagonist to N-methyl-D-aspartate receptors (NMDARs) during brain development induces impairment of learning and memory abilities". Key Event nodes and the relationships between them are from AOP-Wiki RDF 97191db (2026-08-01); the green pathway nodes are the molecular pathways mapped to each Key Event and approved in the molAOP Builder (snapshot 2026-08-13).

Interactions (the order is not curated; it follows the arrows of the diagram):
1. KE201: Binding of antagonist, NMDA receptors -> KE195: Inhibition, NMDARs
2. KE195: Inhibition, NMDARs -> KE52: Decreased, Calcium influx
3. KE52: Decreased, Calcium influx is linked to [Calcium regulation in cardiac cells]
4. KE52: Decreased, Calcium influx -> KE381: Reduced levels of BDNF
5. KE381: Reduced levels of BDNF is linked to [Brain-derived neurotrophic factor (BDNF) signaling]
6. KE381: Reduced levels of BDNF -> KE55: Increase, Cell injury/death
7. KE381: Reduced levels of BDNF -> KE383: Reduced, Presynaptic release of glutamate
8. KE381: Reduced levels of BDNF -> KE382: Aberrant, Dendritic morphology
9. KE55: Increase, Cell injury/death is linked to [Apoptosis modulation and signaling]
10. KE55: Increase, Cell injury/death is linked to [Nanomaterial induced apoptosis]
11. KE55: Increase, Cell injury/death is linked to [Apoptosis]
12. KE55: Increase, Cell injury/death -> KE385: Decrease of synaptogenesis
13. KE385: Decrease of synaptogenesis is linked to [Disruption of postsynaptic signaling by CNV]
14. KE385: Decrease of synaptogenesis is linked to [Hippocampal synaptogenesis and neurogenesis]
15. KE385: Decrease of synaptogenesis -> KE386: Decrease of neuronal network function
16. KE386: Decrease of neuronal network function is linked to [Disruption of postsynaptic signaling by CNV]
17. KE386: Decrease of neuronal network function -> KE341: Impairment, Learning and memory
18. KE383: Reduced, Presynaptic release of glutamate is linked to [Synaptic vesicle pathway]
19. KE383: Reduced, Presynaptic release of glutamate is linked to [Neuroinflammation and glutamatergic signaling]
20. KE383: Reduced, Presynaptic release of glutamate -> KE385: Decrease of synaptogenesis
21. KE382: Aberrant, Dendritic morphology -> KE385: Decrease of synaptogenesis

Linked pathways: Calcium regulation in cardiac cells; Apoptosis modulation and signaling; Synaptic vesicle pathway; Neuroinflammation and glutamatergic signaling; Apoptosis; Disruption of postsynaptic signaling by CNV; Hippocampal synaptogenesis and neurogenesis; Nanomaterial induced apoptosis; Brain-derived neurotrophic factor (BDNF) signaling
Notes on components:
- [Calcium regulation in cardiac cells]: molAOP Builder mapping: medium confidence, causative connection; assessment relationship=causative, basis=possible, specificity=includes, coverage=keysteps; approved 2026-08-11T11:43:58.490916
- [Apoptosis modulation and signaling]: molAOP Builder mapping: high confidence, responsive connection; assessment relationship=responsive, basis=known, specificity=includes, coverage=keysteps; approved 2026-07-29T16:51:24.932844
- [Synaptic vesicle pathway]: molAOP Builder mapping: high confidence, causative connection; assessment relationship=causative, basis=known, specificity=includes, coverage=keysteps; approved 2026-08-11T11:46:38.938392
- [Neuroinflammation and glutamatergic signaling]: molAOP Builder mapping: high confidence, other connection; assessment relationship=bidirectional, basis=known, specificity=includes, coverage=keysteps; approved 2026-08-10T11:59:59.917675
- [Apoptosis]: molAOP Builder mapping: high confidence, causative connection; assessment relationship=None, basis=None, specificity=None, coverage=None; approved 2026-03-04T15:40:06.892136
- [Disruption of postsynaptic signaling by CNV]: molAOP Builder mapping: medium confidence, causative connection; assessment relationship=causative, basis=likely, specificity=includes, coverage=minor; approved 2026-08-11T12:39:52.772623
- [Hippocampal synaptogenesis and neurogenesis]: molAOP Builder mapping: high confidence, causative connection; assessment relationship=causative, basis=known, specificity=specific, coverage=keysteps; approved 2026-08-10T11:58:37.834680
- [Nanomaterial induced apoptosis]: molAOP Builder mapping: high confidence, other connection; assessment relationship=None, basis=None, specificity=None, coverage=None; approved 2026-01-13T13:14:59
- [Disruption of postsynaptic signaling by CNV]: molAOP Builder mapping: medium confidence, other connection; assessment relationship=bidirectional, basis=likely, specificity=includes, coverage=minor; approved 2026-08-10T11:57:54.039192
- [Brain-derived neurotrophic factor (BDNF) signaling]: molAOP Builder mapping: high confidence, causative connection; assessment relationship=causative, basis=known, specificity=specific, coverage=keysteps; approved 2026-08-10T12:00:44.769587
References:
- Martens M et al. (2022) Providing Adverse Outcome Pathways from the AOP-Wiki in a Semantic Web Format to Increase Usability and Accessibility of the Content Appl In Vitro Toxicol. PMID 35388368
- Martens M et al. (2018) Introducing WikiPathways as a Data-Source to Support Adverse Outcome Pathways for Regulatory Risk Assessment of Chemicals and Nanomaterials Front Genet. PMID 30622555